Pathway figure: Can WRKY transcription factors help plants to overcome environmental challenges?
Paper: Can WRKY transcription factors help plants to overcome environmental challenges?. Taciane Finatto, et al. Genet Mol Biol. 2018 Jul-Sep;41(3):533-544. PMC6136380, F2
Candidate Homo sapiens genes, from OCR of the figure and alias matching: TF, MAPK9, MAPK13, MAPK12, MAPK11, MAPK10, MAPK1, MAPK14, MAPK3, MAPK8

Caption: . Regulatory mechanism of WRKY transcription factors. The signaling pathway starts with an environmental stimulus through ABA signaling or by trans-regulation, which comprise direct transcription factor activation. The trans regulation can occur with a WRKY member, in case of presence of a W-box, or with other TFs from different families. An auto-regulation mechanism can occur, or regulation by promoter binding of a different WRKY member. In some cases, the phosphorylation by an MAPK cascade is a determinant process for the correct WRKY protein function. When activated, WRKY TFs can regulate a different WRKY by binding its W-box sequence, or regulate some other responsive gene conferring tolerance, resistance, or sensibility toward the environmental stimuli.
